Human mesenchymal stem cell-engineered hepatic cell sheets accelerate liver regeneration in mice
Human mesenchymal stem cell-engineered hepatic cell sheets accelerate liver regeneration in mice. Noriko Itaba, et al. Sci Rep. 2015;5:16169. PMC4639852, F9

Complement C3 derived from human hepatic cell sheets activates NF-κB via complement C5 resulted in nuclear translocation of NF-κB of hepatocytes. Thioredoxin also activates NF-κB through deoxidizing NF-κB, by which in turn thioredoxin is oxidized. Thioredoxin is involved in redox system accompanied by thioredoxin reductase and peroxiredoxin. Nuclear localized NF-κB upregulates transcriptional activity of IL-6, resulting in activation of IL6/STAT3 pathway and allowing hepatocytes to enter cell cycle. Activation of EGFR pathway is also involved in promoting cell growth.

Candidate Homo sapiens genes, from OCR of the figure and alias matching: C5, EGFR, IL6, STAT3
